AIFM1 (apoptosis-inducing factor, mitochondrion-associated, 1)
Signalling relations curated in SPIKE. Organism: Homo sapiens.

Upstream: CASP2 activates (+) AIFM1. promotes release from mitochondria to cytosol [Guo 2002, PMID 11832478]
Upstream: BAK1 activates (+) AIFM1 by indirect [van Loo 2002, PMID 12232790]
Upstream: HSP70 inhibits (-) AIFM1 by physical interaction [Lanneau 2008, PMID 18266962]
Upstream: BAX activates (+) AIFM1 by indirect [van Loo 2002, PMID 12232790]
Downstream: AIFM1 activates (+) DNA fragmentation [Susin 1999, PMID 9989411]
Downstream: AIFM1 activates (+) CYCS. Extracted automatically from Kegg XML filespath:hsa04210
Interacts with: MLF2 (Y2H) [PMID 17145710, 17353931]; H2AX (IP) [PMID 20000738]; RAB5IF (Y2H) [PMID 17145710, 17353931]; STC2 (IP) [PMID 16169070, 16713569]; HLA-B (Y2H) [PMID 17145710, 17353931]; EIF3G [PMID 17094969]; TRADD (Y2H) [PMID 14743216, 17145710]; RIPK3 (Y2H) [PMID 14743216, 17145710]; PTP4A3 (Y2H) [PMID 17145710, 17353931]; HSPA1A (IP) [PMID 16713569]; HSPA1B [PMID 11533664]; BRF2 (Y2H) [PMID 17145710, 17353931]; RELA (Y2H) [PMID 14743216, 17145710]; NOA1 (Y2H) [PMID 16169070, 17145710]; PELO (Y2H) [PMID 17145710, 17353931]; TSC22D4 (IP) [PMID 16713569]; MED29 (Y2H) [PMID 17145710]; SETDB1 (IP) [PMID 16169070, 16713569]; MPRIP [PMID 14743216]; CFTR (Y2H) [PMID 17145710]; AIFM1 (Y2H) [PMID 17094969]; AIFM1 (Y2H) [PMID 17094969]; MAP3K3 (Y2H) [PMID 14743216, 17145710]; MAP3K1 (Y2H) [PMID 14743216, 17145710]; TNFRSF1B (Y2H) [PMID 14743216, 17145710]
Interacts with: TNFRSF14 (Y2H) [PMID 17145710, 17353931]; NFKB2 (Y2H) [PMID 14743216, 17145710]; WWC1 (Y2H) [PMID 16169070, 17145710]